pimaricinolide synthase, loading module
KEGG ortholog K16391
Symbol: pimS0

[Pathways]
- Type I polyketide structures (map01052)
